Text mining of the figure suggests these Homo sapiens genes: NPPB, NPPA, PLN, AN, PRKD1, HDAC2, EDN1, TNF, ACE, MYC, CYBB, IKBKB, MAP2K5, MAPK7, PTEN, RHOA, MAX, MAP3K7, MAP2K3, MAP2K6, MAPKAPK2, MAP2K7, MAP2K4, UNK, PTK2, CTNNB1, MYOCD, CTF1, LIF, IGF1, TSC2, ATF2, JUN, EIF4EBP1, MLC1, MYH7, RCAN1, JAK2

Caption: Canonical pathways representing “Cardiac hypertrophy signaling (enhanced)” obtained with Ingenuity Pathway Analysis (IPA) from the analysis of data set modulated by HT in IL-1β stimulated HUVECs. Genes which expression was significantly modulated by HT are depicted together with others involved in the cascade (but not significantly modulated, depicted in gray). Complex or groups of genes are surrounded by a double line. Up-regulated genes are depicted in red, and down-regulated genes are depicted in green.
Paper: Nutrigenomic Effect of Hydroxytyrosol in Vascular Endothelial Cells: A Transcriptomic Profile Analysis. Maria Annunziata Carluccio, et al. Nutrients. 2021 Nov;13(11):3990. PMC8623349, F7
Pathway figure: Nutrigenomic Effect of Hydroxytyrosol in Vascular Endothelial Cells: A Transcriptomic Profile Analysis
